Sulfur metabolism

ModelSEED model template for core metabolism, version 6. Each reaction is followed by the functional roles that bring it into a model.

3 NADPH + 3 H+ + Sulfite => 3 H2O + 3 NADP + H2S (rxn00623; conditional)
  requires: Sulfite reductase [NADPH] flavoprotein alpha-component (EC 1.8.1.2) AND Sulfite reductase [NADPH] hemoprotein beta-component (EC 1.8.1.2)